Caption: Biosynthetic pathway of RLs. AlgC: Phosphomutase; RmlA: Glucose-1-phosphate thymidylyltransferase; RmlB: dTDP-glucose 4,6-dehydratase; RmlC: dTDP-4-keto-6-deoxyglucose 3,5-epimerase; RmlD: dTDP-4-keto-rhamnose reductase; FabA: β-hydroxyacyl-ACP dehydratase; FabB: β-ketoacyl-ACP synthase I; FabF: β-ketoacyl-ACP synthase II; FabG: β-ketoacyl-ACP reductase; FabH: β-ketoacyl-ACP synthase III; FabI, FabL, FabK: Enoyl-ACP reductase; FabZ: β-hydroxyacyl-ACP dehydratase; AccABCD: Acetyl-CoA carboxylase complex; FadA: 3-ketoacyl-CoA thiolase; FadB: Fatty acid oxidation complex α-subunit; FadD: Acyl-CoA synthetase; FadE: Acyl-CoA dehydrogenase
Paper: Review in Structure–Activity Relationships, Synthetic Regulation, and Applications of Mono/Di-Rhamnolipids. Zhen Li, et al. Microorganisms. 2026 Mar;14(3). PMC13029309, F2
Pathway figure: Biosynthetic pathway of RLs
